MNXR193859: reaction in the MetaNetX namespace

Reaction: 4-aminocyclohexa-2,5-dien-1-one (MNXM1132884) + arsenous acid (MNXM739275) + Acceptor (MNXM8975) = a reduced two electron carrier (MNXM36) + 4-aminophenylarsonous acid (MNXM66190) + O2 (MNXM735438)
Not balanced or not checked.
EC numbers: 1.13.11.M19

The same reaction in each source database:
- MetaCyc RXN-22371: (4-aminophenyl)arsonous acid + dioxygen + a reduced two electron carrier => arsenous acid + 4-aminocyclohexa-2,5-dien-1-one + an oxidized electron carrier
